MNXR119211: reaction in the MetaNetX namespace

Reaction: a (3'-hydroxy-2'-(3''-oxobutanoyl)phenyl)-3,5-dioxohexanethioate-[PKS-acp] = 4-(3'-acetyl-5'-hydroxy-4'-oxo-1',4'-dihydronapthalen-2'-yl)-3-oxobutanoate-[PKS-acp] + H2O
Mass and charge balanced.
EC numbers: 4.2.1

The same reaction in each source database:
- MetaCyc RXN-15199: a (3'-hydroxy-2'-(3''-oxobutanoyl)phenyl)-3,5-dioxohexanethioate-[PKS-acp] => 4-(3'-acetyl-5'-hydroxy-4'-oxo-1',4'-dihydronapthalen-2'-yl)-3-oxobutanoate-[PKS-acp] + H2O
- ModelSEED rxn43184: Actinorhodin-Intermediate-3 = H2O + Actinorhodin-Intermediate-4
